Caption: Based on the information presented in this and previous studies [], we propose the following model of the signaling pathway required to activate the recombination-dependent arrest in mouse spermatocytes. DSBs are sensed by the MRE11 complex and lead to activatation of ATM, which in turn activates CHK2, leading to the upregulation of p53 and TAp63, which implement the recombination-dependent arrest that blocks progression to mid/late pachynema.
Paper: p53 and TAp63 participate in the recombination-dependent pachytene arrest in mouse spermatocytes. Marina Marcet-Ortega, et al. PLoS Genet. 2017 Jun;13(6):e1006845. PMC5491309, F8
Pathway figure: p53 and TAp63 participate in the recombination-dependent pachytene arrest in mouse spermatocytes
